Text mining of the figure suggests these Homo sapiens genes: JUN, WNT3, DKK1, GSK3B
Text mining of the figure suggests these Mus musculus genes: Jun, Wnt3, Dkk1, Gsk3b

Caption: Summary diagram of E2 regulation of Wnt/β-catenin signaling pathway after cerebral ischemia and proposed role in E2 ischemic neuroprotection. E2 acts to inhibit cerebral ischemia activation of JNK/Jun/Dkk1 signaling, which prevents subsequent phosphorylation of tau and β-catenin and cell death, while it acts to enhances expression of Wnt3, leading to accumulation of nuclear β-catenin and enhanced expression of survivin, which inhibits apoptosis and enhances neuronal cell survival.
Paper: Role of Dickkopf-1, an Antagonist of the Wnt/β-Catenin Signaling Pathway, in Estrogen-Induced Neuroprotection and Attenuation of Tau Phosphorylation. Quan-Guang Zhang, et al. J Neurosci. 2008 Aug 20;28(34):8430-8441. PMC2639789, F9
Pathway figure: Summary diagram of E2 regulation of Wnt/Beta-catenin signaling pathway after cerebral ischemia and proposed role in E2 ischemic neuroprotection
